RHEA:35515: pelargonidin 3-O-(6-caffeoylglucoside) 5-O-(6-O-malonylglucoside) 4'''-malonyltransferase

Enzyme classification: EC 2.3.1.214, pelargonidin 3-O-(6-caffeoylglucoside) 5-O-(6-O-malonylglucoside) 4'''-malonyltransferase
Equation: 4'''-demalonylsalvianin + malonyl-CoA = salvianin + CoA
Left side:
- 4'''-demalonylsalvianin [4'''-demalonylsalvianin(1−)]: CHEBI:58638; formula C39H37O21, charge -1; SMILES O=C([O-])CC(=O)OC[C@H]1O[C@@H](Oc2cc([O-])cc3[o+]c(-c4ccc(O)cc4)c(O[C@@H]4O[C@H](COC(=O)/C=C/c5ccc(O)c(O)c5)[C@@H](O)[C@H](O)[C@H]4O)cc23)[C@H](O)[C@@H](O)[C@@H]1O
- malonyl-CoA [malonyl-CoA(5−)]: CHEBI:57384; formula C24H33N7O19P3S, charge -5; SMILES CC(C)(COP(=O)([O-])OP(=O)([O-])OC[C@H]1O[C@@H](n2cnc3c(N)ncnc32)[C@H](O)[C@@H]1OP(=O)([O-])[O-])[C@@H](O)C(=O)NCCC(=O)NCCSC(=O)CC(=O)[O-]
Right side:
- salvianin [salvianin(2−)]: CHEBI:71606; formula C42H38O24, charge -2; SMILES O=C([O-])CC(=O)OC[C@H]1O[C@@H](Oc2cc([O-])cc3[o+]c(-c4ccc(O)cc4)c(O[C@@H]4O[C@H](COC(=O)/C=C/c5ccc(O)c(O)c5)[C@@H](O)[C@H](O)[C@H]4O)cc23)[C@H](O)[C@@H](O)[C@@H]1OC(=O)CC(=O)[O-]
- CoA [coenzyme A(4−)]: CHEBI:57287; formula C21H32N7O16P3S, charge -4; SMILES CC(C)(COP(=O)([O-])OP(=O)([O-])OC[C@H]1O[C@@H](n2cnc3c(N)ncnc32)[C@H](O)[C@@H]1OP(=O)([O-])[O-])[C@@H](O)C(=O)NCCC(=O)NCCS
Reaction SMILES (left to right): O=C([O-])CC(=O)OC[C@H]1O[C@@H](OC2=CC([O-])=CC3=[O+]C(C4=CC=C(O)C=C4)=C(O[C@@H]4O[C@H](COC(=O)/C=C/C5=CC(O)=C(O)C=C5)[C@@H](O)[C@H](O)[C@H]4O)C=C23)[C@H](O)[C@@H](O)[C@@H]1O.CC(C)(COP(=O)([O-])OP(=O)([O-])OC[C@H]1O[C@@H](N2C=NC3=C2N=CN=C3N)[C@H](O)[C@@H]1OP(=O)([O-])[O-])[C@@H](O)C(=O)NCCC(=O)NCCSC(=O)CC(=O)[O-]>>O=C([O-])CC(=O)OC[C@H]1O[C@@H](OC2=CC([O-])=CC3=[O+]C(C4=CC=C(O)C=C4)=C(O[C@@H]4O[C@H](COC(=O)/C=C/C5=CC(O)=C(O)C=C5)[C@@H](O)[C@H](O)[C@H]4O)C=C23)[C@H](O)[C@@H](O)[C@@H]1OC(=O)CC(=O)[O-].CC(C)(COP(=O)([O-])OP(=O)([O-])OC[C@H]1O[C@@H](N2C=NC3=C2N=CN=C3N)[C@H](O)[C@@H]1OP(=O)([O-])[O-])[C@@H](O)C(=O)NCCC(=O)NCCS
Status: approved, chemically balanced.
Gene Ontology function: GO:0102801 anthocyanin 5-O-glucoside-4'''-O-malonyltransferase activity
Cross-references: MetaCyc RXN-8139; KEGG R06800

Enzymes curated in Swiss-Prot (1 proteins, 1 organisms):
- Salvia splendens (Scarlet sage): Pelargonidin 3-O-(6-caffeoylglucoside) 5-O-(6-O-malonylglucoside) 4'''-malonyltransferase (Q6TXD2; experimental; PMID:15165190)

Literature: PMID:10845463, PMID:15165190
